TRK 820
Cavia porcellus, Comparative Toxicogenomics Database, MeSH C111212

TRK 820 binds to protein:
- OPRK1 (PMID 22742909)

TRK 820 metabolite binds to protein:
- OPRK1 (PMID 22742909)
